Possible Homo sapiens genes, matched automatically to the figure's text: TNFRSF11A, NFKB1, CHUK, TNFSF11, TNF, IKBKB, TNFRSF1A, IKBKG

Caption: Schematic model of receptor activator of nuclear factor (NF)-κB ligand (RANKL) and tumour necrosis factor α (TNFα) signalling during osteoclastogenesis and inflammation induced bone loss. X, a pathway other than IκB kinase (IKK)/NF-κB that is activated by RANKL binding to RANK and is essential for production of functional osteoclasts. IKKα function in RANK signalling is dispensable. TNFR1, TNF receptor 1.
Paper: IKKß as a target for treatment of inflammation induced bone loss. M Ruocco, et al. Ann Rheum Dis. 2005 Nov;64(Suppl 4):iv81-iv85. PMC1766902, F1
Pathway figure: Schematic model of receptor activator of nuclear factor (NF)KB ligand (RANKL) and tumour necrosis factor A (TNFA) signalling during osteoclastogenesis and inflammation induced bone loss
